MNXR205729: reaction in the MetaNetX namespace

Reaction: S-adenosyl-L-homocysteine (MNXM1102167) + M7G(5)Pppr-Rna (MNXM1563811) = S-adenosyl-L-methionine (MNXM1363767) + G(5)Pppr-Rna (MNXM1563761)
Mass and charge balanced.

The same reaction in each source database:
- VMH HMR_9509: S-Adenosyl-L-methionine + G(5)Pppr-Rna => S-Adenosyl-L-homocysteine + M7G(5)Pppr-Rna
